1,2-dihydroxyethylphosphonate (cpd23662) in ModelSEED biochemistry

formula C2H6O5P, charge -1, mass 142.0; SMILES O=P([O-])(O)C(O)CO; InChIKey JDBGBZHVBYODFB-UHFFFAOYSA-M

Synonyms: DHEP

MetaCyc CPD-12968

Formed in:
- O2 + 2-Oxoglutarate + 2-Hydroxyethylphosphonate => CO2 + Succinate + 1,2-dihydroxyethylphosphonate (rxn22310, EC 1.14.11.-)
Consumed in:
- ATP + 1,2-dihydroxyethylphosphonate <=> ADP + H+ + 1-hydroxy-2-phosphorylethylphosphonate (rxn22309, EC 2.7.1.-)